Caption: Enzymes of the abscisic acid biosynthesis pathway. (a) The ABA biosynthesis pathway in embryophytes (A. thaliana) []. (b) Phylogenetic tree representing the putative apparition and loss of the biosynthetic enzymes. NSY: Neoxanthin synthase; NCED: Abscisic–aldehyde oxidase; ABA2: Xanthoxin dehydrogenase; ABA3: Molybdenum cofactor sulfurase; AAO3: Abscisic–aldehyde oxidase; SDR: Short-chain alcohol dehydrogenase/reductase; CCD: Carotenoid cleavage dioxygenase.
Paper: Genome–Scale Metabolic Networks Shed Light on the Carotenoid Biosynthesis Pathway in the Brown Algae Saccharina japonica and Cladosiphon okamuranus. Delphine Nègre, et al. Antioxidants (Basel). 2019 Nov;8(11):564. PMC6912245, F4
Pathway figure: Enzymes of the abscisic acid biosynthesis pathway
